# PTPN11 deletion
KEGG variant 5781v2, Homo sapiens
Type: Loss of function
Gene: PTPN11  protein tyrosine phosphatase non-receptor type 11

Variations
* mutations; OmimVar: 176876

Networks
* Efferocytosis (nt06535)

Diseases
* Metachondromatosis (H01018)

References
* Yang W et al. Ptpn11 deletion in a novel progenitor causes metachondromatosis by inducing hedgehog signalling. Nature 499:491-5 (2013) doi:10.1038/nature12396
* Bowen ME et al. Loss-of-function mutations in PTPN11 cause metachondromatosis, but not Ollier disease or Maffucci syndrome. PLoS Genet 7:e1002050 (2011) doi:10.1371/journal.pgen.1002050
